Cytochrome P-450 Enzyme Inhibitors
Rattus norvegicus, Comparative Toxicogenomics Database, MeSH D065607

Effects on cell and tissue processes:
- Cytochrome P-450 Enzyme Inhibitors results in decreased xenobiotic catabolic process, in Liver, Microsomes (PMID 9817083)
- [Cytochrome P-450 Enzyme Inhibitors results in decreased xenobiotic catabolic process] which results in decreased metabolism of nonylphenol, in Liver, Microsomes (PMID 9817083)
